Reaction: D-glucarate + chlorogenate = 2-O-caffeoylglucarate + L-quinate
Mass and charge balanced.

The same reaction in each source database:
- KEGG: Chlorogenate + D-Glucarate <=> Quinate + 2-O-Caffeoylglucarate
- MetaCyc: D-glucarate + chlorogenate => 2-O-caffeoylglucarate + L-quinate
- Rhea: chlorogenate + D-glucarate = 2-O-caffeoylglucarate + L-quinate
- ModelSEED: Glucarate + Chlorogenate = Quinate + 2-O-Caffeoylglucarate

Names: chlorogenate:D-glucarate 2-O-caffeoyltransferase; Chlorogenate:glucarate O-(hydroxycinnamoyl)transferase; R02998; chlorogenate-glucarate O-hydroxycinnamoyltransferase; chlorogenate:glucarate O-(hydroxycinnamoyl)transferase; chlorogenate:glucarate caffeoyltransferase; chlorogenic acid:glucaric acid O-caffeoyltransferase; chlorogenate--glucarate O-hydroxycinnamoyltransferase
EC numbers: 2.3.1.98 (chlorogenate--glucarate O-hydroxycinnamoyltransferase)
Source identifiers: KEGG R02998, MetaCyc 2.3.1.98-RXN, Rhea 23204, ModelSEED rxn02150
MetaNetX MNXR107880
